Ccr10 (MGI:MGI:1096320)
GO-CAM causal activity model. Organism: Mus musculus.

Annotated activities:
- Ccr10 has C-C chemokine receptor activity [PMID 10725696]
- Ccr10 has chemokine receptor activity [PMID 10781587]
- Ccr10 acts causally upstream of or within chemotaxis [PMID 10725696]
- Ccr10 acts causally upstream of or within positive regulation of cytosolic calcium ion concentration [PMID 10781587]
- Ccr10 has protein binding; input Ccl27a [PMID 10725696]
Other statements:
- Ccr10 (located in plasma membrane) [PMID 10781587]